# microRNA 219
KEGG ortholog K17168
Symbol: MIR219

Functional classification
* KEGG Orthology (KO) > Brite Hierarchies > Protein families: signaling and cellular processes > Exosome
* KEGG Orthology (KO) > Brite Hierarchies > RNA family > Non-coding RNAs
* Exosome > Exosomal RNA > Exosomal RNA of hepatic cancer cells
* Exosome > Exosomal RNA > Exosomal RNA of lung cancer cells
* Non-coding RNAs > Small non-coding RNA > Micro RNA

Genes in model organisms
* Homo sapiens (human): MIR219B, MIR219A1, MIR219A2
* Mus musculus (house mouse): Mir219b, Mir219a-1, Mir219a-2
* Drosophila melanogaster (fruit fly): mir-219
* Rattus norvegicus (rat): Mir219a1, Mir219-2, Mir219b
* Danio rerio (zebrafish): mir219-3, mir219-1, mir219-2

References
* Rao SA et al. miR-219-5p inhibits receptor tyrosine kinase pathway by targeting EGFR in glioblastoma. PLoS One 8:e63164 (2013) PMID:23690991
